Acetyl-CoA biosynthesis in Borrelia turicatae (strain 91E135)

Class: Metabolic intermediate biosynthesis

Sub-pathway: acetyl-CoA from acetate
Step 1 of 2: Acetate kinase, gene ackA (BT0622), UniProt A1R050, EC 2.7.2.1
  acetate + ATP = acetyl phosphate + ADP [RHEA:11352]
  Cofactors: Mg(2+), Mn(2+)
  Location: Cytoplasm
  Evidence for the pathway: by sequence model
